Proposed model of CXCL12 signaling to mTORC1 in BMM
CXCL12-induced macropinocytosis modulates two distinct pathways to activate mTORC1 in macrophages. Regina Pacitto, et al. J Leukoc Biol. 2017 Mar;101(3):683-692. PMC5295849, F9

CXCL12 activates Rac1 and class I PI3Ks in BMM, presumably via CXCR4. Rac1 stimulates membrane ruffling and macropinocytic cup formation. Class I PI3Ks also regulate MP formation and generate PIP3 and/or PI(3,4)P2 in the cup (green). Akt is then recruited to the cup structure and phosphorylated. pAkt induces pTSC2 (deactivation of TSC2). PKC function is required for cup closure. Given that PKC is regulated by DAG (blue), which is generated by PLCγ, the PLCγ/DAG pathway likely acts upstream of PKC in MP formation. Whereas the Akt/TSC pathway activates Rheb, the macropinocytic pathway conveys extracellular nutrients to the lysosome to activate Rag. Thus, these 2 pathways coordinately activate mTORC1. EIPA blocks macropinocytosis by inhibiting Rac1 function. J/B block membrane ruffling, as well as macropinocytosis. Staurosporine (Stauro), calphostin C (CalC), and Gö6976 (Go) all block MP closure by inhibiting PKC function. MK2206 (MK) inhibits Akt function but not macropinocytosis. p110 isoform-specific inhibitors block cup formation and cup closure, resulting in the attenuation of mTORC1 activity.

Automatic matches of the figure's words to Mus musculus gene names (unchecked): Cxcl12, Cxcr4, Rac1, Plcg1, Tsc2, Tsc1
